MNXR199805: reaction in the MetaNetX namespace

Reaction: (16S)-16-methyl-9,11,15,17,21-pentahydroxytricos-2,4,6,12-tetraenoyl-[SpnE polyketide synthase] = a holo [SpnE polyketide synthase] + spinosyn macrolactone
Mass and charge balanced.
Compounds:
- (16S)-16-methyl-9,11,15,17,21-pentahydroxytricos-2,4,6,12-tetraenoyl-[SpnE polyketide synthase] (MNXM1562587; metacycM:16-Methyl-pentahydroxytricos-2-4-6-12-tetraenoyl-SpnE), C38H63N3O14PS*2, charge -1, SMILES [*]N[C@@H](COP(=O)([O-])OCC(C)(C)[C@@H](O)C(=O)NCCC(=O)NCCSC(=O)/C=C/C=C/C=C/CC(O)CC(O)/C=C/CC(O)[C@@H](C)C(O)CCCC(O)CC)C([*])=O
- a holo [SpnE polyketide synthase] (MNXM1563131; metacycM:SpnE-PKS), C14H25N3O8PS*2, charge -1, SMILES [*]N[C@@H](COP(=O)([O-])OCC(C)(C)[C@@H](O)C(=O)NCCC(=O)NCCS)C([*])=O
- spinosyn macrolactone (MNXM819874; metacycM:CPD-14625), C24H38O6, charge 0, SMILES CC[C@H]1CCC[C@H](O)[C@@H](C)[C@H](O)C/C=C/[C@H](O)C[C@H](O)C/C=C/C=C/C=C/C(=O)O1

The same reaction in each source database:
- MetaCyc RXN-23114: (16S)-16-methyl-9,11,15,17,21-pentahydroxytricos-2,4,6,12-tetraenoyl-[SpnE polyketide synthase] => a holo [SpnE polyketide synthase] + spinosyn macrolactone
